SCO1956 - Streptomycetaceae
Streptomycetaceae, RegPrecise 3

Biological process: Sugar utilization
Regulator family: LacI
Regulator type: Transcription factor
Regulation mode: repressor
Genomes: Streptomyces coelicolor A3(2) (2 genes); Streptomyces avermitilis MA-4680 (2 genes)
Most common sites: AAACGCTTGCGCAAGCGTTT

Regulated gene orthologs, most conserved first:
- SCO1956 (Transcriptional regulator, LacI family): 2 of 2 genomes (SCO1956, SAV_6288)
- scrK (Fructokinase (EC 2.7.1.4)): 2 of 2 genomes (SCO1957, SAV_6287)
